Pathway: (R)-pantothenate biosynthesis
Organism: Buchnera aphidicola subsp. Acyrthosiphon pisum (strain APS) (Acyrthosiphon pisum symbiotic bacterium)

Class: Cofactor biosynthesis

Sub-pathway: (R)-pantoate from 3-methyl-2-oxobutanoate
Step 1 of 2: 3-methyl-2-oxobutanoate hydroxymethyltransferase, gene panB (BU197), UniProt P57293, EC 2.1.2.11
  (6R)-5,10-methylene-5,6,7,8-tetrahydrofolate + 3-methyl-2-oxobutanoate + H2O = 2-dehydropantoate + (6S)-5,6,7,8-tetrahydrofolate [RHEA:11824]
  Cofactors: Mg(2+)
  Location: Cytoplasm
  Function: Catalyzes the reversible reaction in which hydroxymethyl group from 5,10-methylenetetrahydrofolate is transferred onto alpha-ketoisovalerate to form ketopantoate.
  Evidence for the pathway: by sequence model

Sub-pathway: (R)-pantothenate from (R)-pantoate and beta-alanine
Step 1 of 1: Pantothenate synthetase, gene panC (BU196), UniProt P57292, EC 6.3.2.1
  (R)-pantoate + beta-alanine + ATP = (R)-pantothenate + AMP + diphosphate + H(+) [RHEA:10912]
  Location: Cytoplasm
  Evidence for the pathway: by sequence model
